Glycosphingolipid biosynthesis - ganglio series - Homo sapiens (human)
KEGG pathway hsa00604
Organism: Homo sapiens (human) (Eukaryotes > Animals > Mammals > Primates)
Class: Metabolism > Glycan biosynthesis and metabolism

Glycosphingolipid biosynthesis, ganglio series, LacCer => GT3 (module M00069, complete in this genome):
(1) Lactosylceramide => GM3. CMP-N-acetylneuraminate + Lactosylceramide <=> CMP + GM3 (R05937, EC 2.4.3.9). Catalysed by lactosylceramide alpha-2,3-sialyltransferase (sialyltransferase 9): ST3GAL5 (8869).
(2) GM3 => GD3. CMP-N-acetylneuraminate + GM3 <=> CMP + GD3 (R05940, EC 2.4.3.8). Catalysed by alpha-N-acetylneuraminate alpha-2,8-sialyltransferase (sialyltransferase 8A): ST8SIA1 (6489).
(3) GD3 => GT3. CMP-N-acetylneuraminate + GD3 <=> CMP + GT3 (R05947, EC 2.4.3.8). Catalysed by alpha-N-acetyl-neuraminate alpha-2,8-sialyltransferase (sialyltransferase 8E): ST8SIA5 (29906); alpha-N-acetylneuraminate alpha-2,8-sialyltransferase (sialyltransferase 8A): ST8SIA1.

Further reactions:
  Lactosylceramide => GA2. UDP-N-acetyl-D-galactosamine + Lactosylceramide <=> UDP + GA2 (R05938, EC 2.4.1.92). Catalysed by (N-Acetylneuraminyl)-galactosylglucosylceramide N-acetylgalactosaminyltransferase: B4GALNT1 (2583).
  GA2 => Asialo-GM1. UDP-D-galactose + GA2 <=> UDP + Asialo-GM1 (R05956, EC 2.4.1.62). Catalysed by ganglioside galactosyltransferase: B3GALT4 (8705).
  Asialo-GM1 => GM1b. CMP-N-acetylneuraminate + Asialo-GM1 <=> CMP + GM1b (R05957, EC 2.4.3.2). Catalysed by beta-galactoside alpha-2,3-sialyltransferase (sialyltransferase 4A): ST3GAL1 (6482); beta-galactoside alpha-2,3-sialyltransferase (sialyltransferase 4B): ST3GAL2 (6483).
  GM1b => GD1c. CMP-N-acetylneuraminate + GM1b <=> CMP + GD1c (R05958). Catalysed by alpha-N-acetyl-neuraminate alpha-2,8-sialyltransferase (sialyltransferase 8E): ST8SIA5.
  GM1b => GD1a. CMP-N-acetylneuraminate + GM1b <=> CMP + GD1a (R05959, EC 2.4.3.7). Catalysed by N-acetylgalactosaminide alpha-2,6-sialyltransferase (sialyltransferase 7C): ST6GALNAC3 (256435); N-acetylgalactosaminide alpha-2,6-sialyltransferase (sialyltransferase 7D): ST6GALNAC4 (27090); N-acetylgalactosaminide alpha-2,6-sialyltransferase (sialyltransferase 7E): ST6GALNAC5 (81849); N-acetylgalactosaminide alpha-2,6-sialyltransferase (sialyltransferase 7F): ST6GALNAC6 (30815).
  GM3 => GM2. UDP-N-acetyl-D-galactosamine + GM3 <=> UDP + GM2 (R05939, EC 2.4.1.92). Catalysed by (N-Acetylneuraminyl)-galactosylglucosylceramide N-acetylgalactosaminyltransferase: B4GALNT1.
  GM2 => GM1. UDP-D-galactose + GM2 <=> UDP + GM1 (R05941, EC 2.4.1.62). Catalysed by ganglioside galactosyltransferase: B3GALT4.
  GM1 => GD1a. CMP-N-acetylneuraminate + GM1 <=> CMP + GD1a (R05942, EC 2.4.3.2). Catalysed by beta-galactoside alpha-2,3-sialyltransferase (sialyltransferase 4A): ST3GAL1; beta-galactoside alpha-2,3-sialyltransferase (sialyltransferase 4B): ST3GAL2.
  GD1a => GT1a. CMP-N-acetylneuraminate + GD1a <=> CMP + GT1a (R05943, EC 2.4.3.-). Catalysed by alpha-N-acetyl-neuraminate alpha-2,8-sialyltransferase (sialyltransferase 8E): ST8SIA5.
  GD1a => GT1aalpha. CMP-N-acetylneuraminate + GD1a <=> CMP + GT1aalpha (R05945). Catalysed by N-acetylgalactosaminide alpha-2,6-sialyltransferase (sialyltransferase 7F): ST6GALNAC6.
  GM1 => GM2. GM1 + H2O <=> GM2 + D-Galactose (R06010, EC 3.2.1.23). Catalysed by beta-galactosidase: GLB1 (2720).
  GM2 => GM3. GM2 + H2O <=> GM3 + N-Acetyl-D-galactosamine (R06004, EC 3.2.1.52). Catalysed by hexosaminidase: HEXA (3073), HEXB (3074).
  GD3 => GD2. UDP-N-acetyl-D-galactosamine + GD3 <=> UDP + GD2 (R05946, EC 2.4.1.92). Catalysed by (N-Acetylneuraminyl)-galactosylglucosylceramide N-acetylgalactosaminyltransferase: B4GALNT1.
  GD2 => GD1b. UDP-D-galactose + GD2 <=> UDP + GD1b (R05948, EC 2.4.1.62). Catalysed by ganglioside galactosyltransferase: B3GALT4.
  GD1b => GT1b. CMP-N-acetylneuraminate + GD1b <=> CMP + GT1b (R05949, EC 2.4.3.2). Catalysed by beta-galactoside alpha-2,3-sialyltransferase (sialyltransferase 4A): ST3GAL1; beta-galactoside alpha-2,3-sialyltransferase (sialyltransferase 4B): ST3GAL2.
  GT1b => GQ1b. CMP-N-acetylneuraminate + GT1b <=> CMP + GQ1b (R05950, EC 2.4.99.-). Catalysed by alpha-N-acetyl-neuraminate alpha-2,8-sialyltransferase (sialyltransferase 8E): ST8SIA5.
  GT1b => GQ1balpha. CMP-N-acetylneuraminate + GT1b <=> CMP + GQ1balpha (R05951). Catalysed by N-acetylgalactosaminide alpha-2,6-sialyltransferase (sialyltransferase 7F): ST6GALNAC6.
  GT3 => GT2. UDP-N-acetyl-D-galactosamine + GT3 <=> UDP + GT2 (R05952, EC 2.4.1.92). Catalysed by (N-Acetylneuraminyl)-galactosylglucosylceramide N-acetylgalactosaminyltransferase: B4GALNT1.
  GT2 => GT1c. UDP-D-galactose + GT2 <=> UDP + GT1c (R05953, EC 2.4.1.62). Catalysed by ganglioside galactosyltransferase: B3GALT4.

Other genes on the map:
  SLC33A1 (9197): solute carrier family 33 member 1 [K03372; EC 2.3.1.-]

Compounds on the reference map, across all species:
Lactosylceramide; GM3; GM2; GM1; GD1a; GT1a; GD3; GD2; GD1b; GT1b; GQ1b; GT3; GT2; GT1c; GQ1c; GP1c; GA2; Asialo-GM1; GM1b; GD1c; GD1a; GT1aalpha; GQ1balpha; GM2alpha; GM1alpha; GD1beta; Fucosyl-GM1; N-Acetylgalactosaminyl GM1b; N-Acetylgalactosaminyl GD1a; 9-O-Acetylated GD3; 9-O-Acetylated GT3

Modules complete in this genome:
  Glycosphingolipid biosynthesis, ganglio series, LacCer => GT3 (M00069)

Related pathways:
  Sphingolipid metabolism
